Pathway: GMP biosynthesis
Organism: Elusimicrobium minutum (strain Pei191)

Class: Purine metabolism

Sub-pathway: GMP from XMP (L-Gln route)
Step 1 of 1: GMP synthase [glutamine-hydrolyzing], gene guaA (Emin_0769), UniProt B2KCS8, EC 6.3.5.2
  XMP + L-glutamine + ATP + H2O = GMP + L-glutamate + AMP + diphosphate + 2 H(+) [RHEA:11680]
  Function: Catalyzes the synthesis of GMP from XMP.
  Evidence for the pathway: by sequence model
